peucechelin biosynthetic gene cluster from Streptomyces peucetius subsp. caesius ATCC 27952 (MIBiG BGC0002466)

Organism: Streptomyces peucetius subsp. caesius ATCC 27952 (NCBI taxon 316280)
Biosynthetic class: NRPS, Type I
Locus: CP022438.1, positions 816396-853949. Evidence linking the locus to the compound: Knock-out studies
Annotation: completeness unknown, quality questionable.

Compounds
- peucechelin: SMILES CC(=O)N[C@@H](CCCN(O)C=O)C(=O)N[C@H](CCCN=C(N)N)C(=O)N(O)CCC[C@H]1NC(=O)[C@H](CCCN(O)C=O)NC1=O; database ids npatlas:NPA032825

Genes, in cluster order
- CGZ69_03745 (ATW52424.1; 224 aa, - strand): 4-phosphopantetheinyl transferase. predicted role: biosynthetic, additional
- CGZ69_03750 (ATW47200.1; 75 aa, - strand): hypothetical protein
- CGZ69_03755 (ATW47201.1; 526 aa, - strand): amidohydrolase
- CGZ69_03760 (ATW47202.1; 305 aa, - strand): ABC transporter. predicted role: transport
- CGZ69_03765 (ATW47203.1; 368 aa, - strand): hypothetical protein. predicted role: transport
- CGZ69_03770 (ATW47204.1; 355 aa, - strand): Fe(3+)-siderophore ABC transporter permease. predicted role: transport
- CGZ69_03775 (ATW47205.1; 535 aa, + strand): multidrug ABC transporter ATP-binding protein. predicted role: transport
- CGZ69_03780 (ATW47206.1; 592 aa, + strand): multidrug ABC transporter permease. predicted role: transport
- CGZ69_03785 (82 aa, + strand): hypothetical protein
- CGZ69_03790 (ATW47207.1; 69 aa, - strand): MbtH family protein. predicted role: biosynthetic, additional
- CGZ69_03795 (ATW47208.1; 5184 aa, - strand): non-ribosomal peptide synthetase. predicted role: biosynthetic; domain order Condensation_Starter - AMP-binding - PCP - Condensation_DCL - AMP-binding - PCP - Epimerization - TIGR01720 - Cglyc - AMP-binding - PCP - Condensation_LCL - AMP-binding - PCP - Condensation_LCL
- CGZ69_03800 (ATW52425.1; 329 aa, - strand): iron ABC transporter substrate-binding protein. predicted role: transport
- CGZ69_03805 (ATW47209.1; 451 aa, - strand): L-lysine 6-monooxygenase. predicted role: biosynthetic; domains Orn_monoox, Pyr_redox_2
- CGZ69_03810 (315 aa, + strand): methionyl-tRNA formyltransferase. predicted role: biosynthetic, additional
- CGZ69_03815 (ATW47210.1; 123 aa, - strand): hypothetical protein
- CGZ69_03820 (ATW47211.1; 283 aa, - strand): iron-sulfur protein
- CGZ69_03825 (ATW47212.1; 396 aa, + strand): siderophore biosynthesis protein
- CGZ69_03830 (ATW47213.1; 596 aa, + strand): siderophore biosynthesis protein. predicted role: biosynthetic; domains IucA_IucC
- CGZ69_03835 (ATW47214.1; 585 aa, + strand): iron transporter. predicted role: biosynthetic; domains IucA_IucC
- CGZ69_03840 (ATW47215.1; 400 aa, + strand): diaminopimelate decarboxylase. predicted role: biosynthetic, additional; domains Orn_DAP_Arg_deC, Orn_Arg_deC_N

References: PMID 26085470